diacylglycerol and triacylglycerol biosynthesis

Organism: Arabidopsis thaliana
Source: AraCyc PMN 17

Identifier: TRIGLSYN-PWY
Pathway class: Fatty Acid and Lipid Biosynthesis
References: PMID 10829075, 15247387, 15907694, 10571850, 16135509, 2542283, 19150427, 22910056, 8473321

Summary:
Supporting evidence for this pathway in Arabidopsis thaliana col: This pathway is on the list of Common Viridiplantae Pathways (CVP) generated for the COMET project, which includes pathways that are thought to be present in all or most Viridiplantae species including algae. All UPP pathways are automatically imported into databases regardless of Pathologic predictions. Summary from MetaCyc: Triacylglycerol (TAG) is the major lipid reserve in plants and animals. The assembly of TAG occurs in the endoplasmic reticulum (ER). Four consecutive reactions are catalyzed by ER membrane bound enzymes. The two intermediates, phosphatidate and 1,2-diacylglycerol, are also substrates for the synthesis of membrane lipids glycosylglycerides and phosphoglycerides. Thus, the last step in the pathway, catalyzed by diacylglycerol acyltransferase, is the only dedicated step in triacylglycerol synthesis. The traditional Kennedy pathway does not include the reaction (EC 2.3.1.158, PDAT) where phospholipid is utilized as the acyl donor in TAG formation. The role of the PDAT route in TAG biosynthesis was clearly shown in yeast [PMID 10829075]. PDAT activity in plants was demonstrated in a few oil seed plants including caster bean [PMID 10829075]. The caster bean seeds have a high content of ricinoleat in the seed oil. Ricinoleat and other unusual fatty acids are modified from acyl groups linked to phospholipids, and transferred to TAG afterwards. PDAT was proposed playing an important role in the last step. However, the contribution of PDAT to TAG biosynthesis in other plants is not clear. Overexpressing or knockout of the Arabidopsis PDAT had no effect on TAG biosynthesis [PMID 15247387, 15907694]. The well-coordinated regulation of lipid homeostasis in Saccharomyces cerevisiae is exemplified by the cooperation of two enzymes operating through catabolic and anabolic steps of triacylglycerol (TAG) metabolism. The formation of diacylglycerol, a precursor for TAG and phospholipid biosynthesis, is catalyzed both by the triacylglycerol lipase TGL4 [PMID 16135509] and phosphatidate phosphatase PAH1 [PMID 2542283], the former catalyzing the degradation of TAG and the latter forming DAG by dephosphorylation of phosphatidate (PA). Both enzymes are controlled in their activity by Cdk1/Cdc28-dependent phosphorylation, with TGL4 being phosphorylated (activated) and PAH1 being phosphorylated (deactivated) at different times in the cell cycle [PMID 19150427]. The interaction of two enzymes involved in different metabolic events of TAG metabolism which are controlled by the same cyclin-dependent kinase ensures a steady and regulated flow of precursors for membrane phospholipid synthesis highlighting the importance of TAG homeostasis in the critical phase of cell growth in yeast [PMID 22910056]. A third route forming TAG may also exist. Diacylglycerol transacylase activity was detected in plant as well as in animal [PMID 8473321]. It catalyzes the formation of one molecule TAG and one molecule monoacylglycerol from two molecules of diacylglycerol. The constitution of different species of saturated and unsaturated fatty acids at the sn-1, sn-2, and sn-3 positions of the glycerol backbone varies among different plants, and is determined by substrate specificities of the three acyltransferases involved in this pathway. The composition of distinct fatty acids in TAG determines the quality and property of lipids of different plants, and also contributes to cold temperature sensitivity of different plants.

Steps:
1. an acyl-CoA + sn-glycerol 3-phosphate => a 1-acyl-sn-glycerol 3-phosphate + coenzyme A (EC 2.3.1.15; RXN-1381)
   enzyme: glycerol-3-phosphate 1-O-acyltransferase, encoded by AT5G60620, AT4G01950, AT3G11325
   enzyme: glycerol-3-phosphate O-acyltransferase, encoded by GPAT8 (AT4G00400); evidence: PMID 12897259. Note: Glycerol-3-phosphate acyltransferase (GPAT) catalyzes the acylation reaction at the sn-1 position of glycerol 3-phosphate. The plant cell contains three types of GPAT, which are located in the chloroplasts, mitochondria and cytoplasm. The enzyme in chloroplasts is soluble and uses acyl-(acyl-carrier protein) as the acyl donor, whereas the enzymes in the mitochondria and the cytoplasm are bound to membranes and use acyl-CoA as the acyl donor [PMID 7678766, 9370311]. Eight GPAT genes have been identified in Arabidopsis [PMID 12897259]. GPAT1 was shown to encode a mitochondrial enzyme [PMID 12897259]. GPAT4, GPAT5 and GPAT8 were shown to be essential for cutin biosynthesis [PMID 17259262, 17991776]. GPAT2, GPAT3, GPAT6 and GPAT7 have not been characterized yet. Double knockouts gpat4/gpat8 were strongly reduced in cutin and were less resistant to desiccation and to infection by fungus. They also showed striking defects in stomata structure. Overexpression of GPAT4 or GPAT8 in Arabidopsis increased the content of C16 and C18 cutin monomers in leaves and stems by 80%.
   enzyme: glycerol-3-phosphate O-acyltransferase, encoded by GPAT6 (AT2G38110), AT5G06090, AT3G11430, GPAT4 (AT1G01610)
   enzyme: Glycerol-3-phosphate acyltransferase, chloroplastic, encoded by ATS1 (AT1G32200); located in chloroplast stroma
   enzyme: glycerol-3-phosphate O-acyltransferase, encoded by GPAT1 (AT1G06520); located in mitochondrion, endoplasmic reticulum membrane; evidence: PMID 12897259, 15806101. Note: GPAT1 encodes a membrane-associated mitochondrial localized protein with glycerol-3-phosphate acyltransferase activity, based on genetic complementation of a yeast mutant [PMID 12897259]. The transcript is expressed in flower buds, siliques, leaves, and roots based on Northern blots [PMID 12897259] and it has been associated with several tissues via microarray expression analysis, as well [PMID 15806101]. Homozygous mutant gpat1 plants are male sterile due to aberrant tapetal degradation and pollen development. These mutants also have abnormal glycerolipid levels [PMID 12897259]. Substrate specificity assays in yeast extracts demonstrated that GPAT1 seems to be quite specific for sn-glycerol 3-phosphate (G-3-P) because the levels of G-3-P acylation do not show any reduction when dihydroxyacetone phosphate, lysophosphatidic acid, or sterols are added to the reaction mixture. In contrast the enzyme appears to accept several different saturated and unsaturated acyl:CoA donors. In the absence of 5 mM EDTA in the reaction mixture, the highest levels of sn-glycerol 3-phosphate acylation occured in the presence of C16:1-CoA and C18:1-CoA. However, in the presence of 5 mM EDTA, the acyl-donor preference shifted and C18:0-CoA was the best substrate [PMID 12897259].
2. an acyl-CoA + a 1-acyl-sn-glycerol 3-phosphate => a 1,2-diacyl-sn-glycerol 3-phosphate + coenzyme A (EC 2.3.1.51; RXN-1623)
   enzyme: 1-acylglycerol-3-phosphate O-acyltransferase, encoded by AT1G75020, AT3G47170, AT1G64670, AT4G24160, AT5G23110, AT1G80950, ATS2 (AT4G30580), AT3G18850, AT1G51260, AT3G57650
3. H2O + a 1,2-diacyl-sn-glycerol 3-phosphate => phosphate + a 1,2-diacyl-sn-glycerol (EC 3.1.3.4; PHOSPHATIDATE-PHOSPHATASE-RXN)
   enzyme: phosphatidate phosphatase, encoded by AT3G02600, AT3G58490, AT4G22550, AT3G18220
   enzyme: phosphatidic acid phosphatase, encoded by LPPγ (AT5G03080); inhibited by Mg2+; located in chloroplast; evidence: PMID 17652095. Note: LPPγ (this protein), LPPε1, and LPPε2 are part of a family of lipid phosphatidate phosphatases with prokaryotic origins [PMID 17652095]. All three enzymes can be localized to the plastid based on immunolocalization studies. Of these three, LPPγ has the highest level of transcripts in Arabidopsis shoots. In addition, although heterozygous lppγ mutants produce pollen that have defects in pollen tube germination and no homozygous mutants have been recovered, the lppε1/ lppε2 double mutants appear to have wild type growth and a wild type lipid profile. These data suggest that LPPγ is the most important plastidic member of the family [PMID 17652095].
   enzyme: phosphatidate phosphatase, encoded by LPP2 (AT1G15080), LPP1 (AT2G01180); inhibited by N-ethylmaleimide; evidence: PMID 11278556. Note: Two isoforms of lipid phosphate phosphatase exist in Arabidopsis. The two isoforms take both a 1,2-diacyl-sn-glycerol 3-diphosphate (DGPP) and a 1,2-diacyl-sn-glycerol-3-phosphate as substrates. Isoform LPP1 has a preference of DGPP for substrate, whereas isoform LPP2 does not have preference over the two substrates [PMID 11278556].
   enzyme: 3-sn-phosphatidate phosphohydrolase, encoded by PAH1 (AT3G09560); inhibited by Mg2+; evidence: PMID 19923426. Note: PAH1 encodes a phosphatidate phosphohydrolase that participates in the eukaryotic phosopholipid biosynthesis [PMID 19923426]. However it is unclear whether all of the phosphatidate that it acts on is derived from the breakdown of membrane phospholipids, such as phosphatidyl choline, or whether some of it can be provided by the de novo biosynthetic pathways. Meanwhile, several experiments suggest that the diacyglycerol produced by this enzyme may feed into the lipid modification pathways present in both the inner and outer envelope membranes of the chloroplast [PMID 19923426]. PAH1 is a member of the lipin family of proteins. Physiological tests performed using pah1/pah double mutants indicate that these loci play an important role in helping Arabidopsis plants endure phosphate deficient conditions [PMID 19923426].
   enzyme: phosphatidic acid phosphatase, encoded by LPPε2 (AT5G66450); inhibited by Mg2+; located in chloroplast; evidence: PMID 17652095. Note: LPPε2 (this protein), LPPε1, and LPPγ are part of a family of lipid phosphatidate phosphatases with prokaryotic origins [PMID 17652095]. All three enzymes can be localized to the plastid based on immunolocalization studies. Of these three, LPPγ has the highest level of transcripts in Arabidopsis shoots. In addition, although heterozygous lppγ mutants produce pollen that have defects in pollen tube germination and no homozygous mutants have been recovered, the lppε1/ lppε2 double mutants appear to have wild type growth and a wild type lipid profile. These data suggest that LPPγ is the most important plastidic member of the family [PMID 17652095].
   enzyme: 3-sn-phosphatidate phosphohydrolase, encoded by PAH2 (AT5G42870); evidence: PMID 19923426. Note: PAH2 encodes a phosphatidate phosphohydrolase that participates in the eukaryotic phosopholipid biosynthesis [PMID 19923426]. However it is unclear whether all of the phosphatidate (PA) that it acts on is derived from the breakdown of membrane phospholipids, such as phosphatidyl choline, or whether some of it can be provided by the de novo PA biosynthetic pathways. Meanwhile, several experiments suggest that the diacyglycerol produced by this enzyme may feed into the lipid modification pathways present in both the inner and outer envelope membranes of the chloroplast [PMID 19923426]. PAH2 is a member of the lipin family of proteins. Physiological tests performed using pah1/pah2 double mutants indicate that these loci play an important role in helping Arabidopsis plants endure phosphate deficient conditions [PMID 19923426].
   enzyme: phosphatidic acid phosphatase, encoded by LPPε1 (AT3G50920); inhibited by Mg2+; located in chloroplast; evidence: PMID 17652095. Note: LPPε1 (this protein), LPPε2, and LPPγ are part of a family of lipid phosphatidate phosphatases with prokaryotic origins [PMID 17652095]. All three enzymes can be localized to the plastid based on immunolocalization studies. Of these three, LPPγ has the highest level of transcripts in Arabidopsis shoots. In addition, although heterozygous lppγ mutants produce pollen that have defects in pollen tube germination and no homozygous mutants have been recovered, the lppε1/ lppε2 double mutants appear to have wild type growth and a wild type lipid profile. These data suggest that LPPγ is the most important plastidic member of the family [PMID 17652095].
   follows step 4
4. CTP + a 1,2-diacyl-sn-glycerol => CDP + a 1,2-diacyl-sn-glycerol 3-phosphate + H+ (EC 2.7.1.174; RXN-12959)
   no enzyme is linked to this step in the database
5. 2 1,2-diacyl-sn-glycerol <=> a triacyl-sn-glycerol + a 2-acylglycerol (EC 2.3.1; RXN-12383)
   no enzyme is linked to this step in the database
   follows step 3
6. a phosphatidylcholine + a 1,2-diacyl-sn-glycerol => a triacyl-sn-glycerol + a 1-acyl-sn-glycero-3-phosphocholine (EC 2.3.1.158; RXN-1641)
   enzyme: phospholipid:diacylglycerol acyltransferase, encoded by AT5G13640; evidence: PMID 15247387. Note: The Arabidopsis PDAT can use different phospholipids as acyl donor, with acyl groups of 10-22 carbon chain length at either sn- positions. Acyl group at the sn-2 position of phosphatidylcholine is however used three times greater than at the sn-1 position. The highest activity is with acyl groups having multiple double bonds, epoxy or hydroxy groups. Among the tested, the enzyme activity was highest with ricinoleoyl. 18:0- and 22:1-acyl groups gave the lowest enzyme activity. Among different phospholipid species, higher activity is with phosphatidylethanolamine than with phosphatidate or phosphatidylcholine [PMID 15247387].
   follows step 3
7. a 1,2-diacyl-sn-glycerol + an acyl-CoA => a triacyl-sn-glycerol + coenzyme A (EC 2.3.1.20; DIACYLGLYCEROL-O-ACYLTRANSFERASE-RXN)
   enzyme: Wax ester synthase/diacylglycerol acyltransferase 1, encoded by WSD1 (AT5G37300); located in endoplasmic reticulum membrane; evidence: PMID 18621978, 17376164. Note: Palmitoyl (16:0-acyl) is the dominant acyl moiety found in Arabidopsis cuticular wax esters. The chain lengths of esterified alcohols are between C20 and C32[PMID 17376164]. The WS cDNA was expressed in E. coli. In vitro assay with the recombinant protein indicated it is a bifunctional enzyme. The wax ester synthase (WS) activity was demonstrated with substrates palmitoyl-CoA and 1-octadecanol (a C18 alcohol). The diacylglycerol acyltransferase (DGAT) activity was demonstrated with substrates palmitoyl-CoA and 1,2-dipalmitoyl-glycerol. However, the recombinant enzyme has a ratio of 10.9 between its WS and DGAT activities. The WS cDNA was also ectopically expressed in yeast. Transgenic yeast cells produced wax esters when supplemented with palmitate with either octadecanol (C18), tetracosanol (C24) or octacosanol (C28).
   enzyme: diacylglycerol O-acyltransferase, encoded by AT1G03390, AT2G38995, AT3G51520, AT5G22490, AT5G53380, AT1G27200, AT5G16350, AT1G48300, AT5G12420, AT1G77220, AT3G49200, AT1G72110, AT3G49190, AT2G43255, AT3G49210, GPAT4 (AT1G01610), AT5G53390
   enzyme: acyl-CoA:diacylglycerol acyltransferase, encoded by TAG1 (AT2G19450.1)
   enzyme: phospholipid:diacylglycerol acyltransferase, encoded by AT5G13640; evidence: PMID 15247387. Note: The Arabidopsis PDAT can use different phospholipids as acyl donor, with acyl groups of 10-22 carbon chain length at either sn- positions. Acyl group at the sn-2 position of phosphatidylcholine is however used three times greater than at the sn-1 position. The highest activity is with acyl groups having multiple double bonds, epoxy or hydroxy groups. Among the tested, the enzyme activity was highest with ricinoleoyl. 18:0- and 22:1-acyl groups gave the lowest enzyme activity. Among different phospholipid species, higher activity is with phosphatidylethanolamine than with phosphatidate or phosphatidylcholine [PMID 15247387].
   follows step 3

Genes (59): GPAT9, GPAT8, GPAT6, GPAT7, ATS1, GPAT3, GPAT5, GPAT4, GPAT1, AT3G11325, LPAT4, AT3G47170, BDG1, AT4G24160, AT5G23110, AT1G80950, ATS2, LPAT5, LPAT3, LPAT2, LPP3, SPP1, LPPgamma, LPP2, LPPbeta, LPP4, PAH1, LPPepsilon2, PAP1, PAH2, LPPepsilon1, PDAT, WSD1, AT1G03390, AT2G38995, DGAT2, AT5G22490, AT5G53380, AT1G27200, AT5G16350, DGAT3, AT5G12420, AT1G77220, TAG1, AT3G49200, AT1G72110, AT3G49190, AT2G43255, AT3G49210, FOP1, AT3G26820, PES1, AT5G41120, AT3G02030, AT5G41130, GPAT2, AT3G44830, AT3G05510, At1g78690p
